Equation: (3R)-citramalyl-CoA = pyruvate + acetyl-CoA
Participants:
- (3R)-citramalyl-CoA [(3R)-citramalyl-CoA(5−)]: CHEBI:75637; formula C26H37N7O20P3S, charge -5; SMILES CC(C)(COP(=O)([O-])OP(=O)([O-])OC[C@H]1O[C@@H](n2cnc3c(N)ncnc32)[C@H](O)[C@@H]1OP(=O)([O-])[O-])[C@@H](O)C(=O)NCCC(=O)NCCSC(=O)C[C@@](C)(O)C(=O)[O-]
- pyruvate: CHEBI:15361; formula C3H3O3, charge -1; SMILES CC(=O)C(=O)[O-]
- acetyl-CoA [acetyl-CoA(4−)]: CHEBI:57288; formula C23H34N7O17P3S, charge -4; SMILES CC(=O)SCCNC(=O)CCNC(=O)[C@H](O)C(C)(C)COP(=O)([O-])OP(=O)([O-])OC[C@H]1O[C@@H](n2cnc3c(N)ncnc32)[C@H](O)[C@@H]1OP(=O)([O-])[O-]
Reaction SMILES (left to right): CC(C)(COP(=O)([O-])OP(=O)([O-])OC[C@H]1O[C@@H](N2C=NC3=C2N=CN=C3N)[C@H](O)[C@@H]1OP(=O)([O-])[O-])[C@@H](O)C(=O)NCCC(=O)NCCSC(=O)C[C@@](C)(O)C(=O)[O-]>>CC(=O)C(=O)[O-].CC(=O)SCCNC(=O)CCNC(=O)[C@H](O)C(C)(C)COP(=O)([O-])OP(=O)([O-])OC[C@H]1O[C@@H](N2C=NC3=C2N=CN=C3N)[C@H](O)[C@@H]1OP(=O)([O-])[O-]
Status: approved, chemically balanced.

Enzymes curated in Swiss-Prot (1 proteins, 1 organisms):
- Chloroflexus aurantiacus (strain ATCC 29366 / DSM 635 / J-10-fl): ccl (A9WGE2; experimental; PMID:17259315)

Literature: PMID:17259315

Enzyme classification: EC 4.1.3.46, (R)-citramalyl-CoA lyase
Gene Ontology function: GO:0044101 (3R)-citramalyl-CoA lyase activity
Cross-references: KEGG R10674; MetaCyc RXN-13231
Rhea entry RHEA:38275.
